T-box(Phe) regulon
Lactococcus lactis subsp. cremoris SK11, RegPrecise 3

Biological process: Amino acid metabolism
Effector: Phe-tRNA
Regulator family: RF00230
Regulog: T-box(Phe) - Streptococcaceae
Regulator type: RNA regulatory element
Size: 2 genes in 1 operons
Method: comparative genomics reconstruction; positions are relative to the first gene's start codon

Regulated operons:
- pheS-pheT. Element: AATTAAGCTTATAAG... at -351 (score 47.8). Genes: pheS (LACR_2201): Phenylalanyl-tRNA synthetase alpha chain (EC 6.1.1.20); pheT (LACR_2200): Phenylalanyl-tRNA synthetase beta chain (EC 6.1.1.20).
